MNXR170327: reaction in the MetaNetX namespace

Reaction: (2R)-2-hydroxyoctadecanoyl-CoA + CO2 + succinate = octadecanoyl-CoA + 2-oxoglutarate + O2
Mass and charge balanced.
Compounds:
- (2R)-2-hydroxyoctadecanoyl-CoA (MNXM101119; chebi:171666), C39H66N7O18P3S, charge -4, SMILES CCCCCCCCCCCCCCCC[C@@H](O)C(=O)SCCNC(=O)CCNC(=O)[C@H](O)C(C)(C)COP(=O)([O-])OP(=O)([O-])OC[C@H]1O[C@@H](N2C=NC3=C2N=CN=C3N)[C@H](O)[C@@H]1OP(=O)([O-])[O-]
- CO2 (MNXM13; chebi:16526), CO2, charge 0, SMILES O=C=O
- succinate (MNXM25; chebi:30031), C4H4O4, charge -2, SMILES O=C([O-])CCC(=O)[O-]
- octadecanoyl-CoA (MNXM1104352; chebi:57394), C39H66N7O17P3S, charge -4, SMILES CCCCCCCCCCCCCCCCCC(=O)SCCNC(=O)CCNC(=O)[C@H](O)C(C)(C)COP(=O)([O-])OP(=O)([O-])OC[C@H]1O[C@@H](N2C=NC3=C2N=CN=C3N)[C@H](O)[C@@H]1OP(=O)([O-])[O-]
- 2-oxoglutarate (MNXM1368744; chebi:16810), C5H4O5, charge -2, SMILES O=C([O-])CCC(=O)C(=O)[O-]
- O2 (MNXM735438; chebi:15379), O2, charge 0, SMILES O=O

The same reaction in each source database:
- Rhea 54624: octadecanoyl-CoA + 2-oxoglutarate + O2 = 2-hydroxyoctadecanoyl-CoA + succinate + CO2
